Pathway figure: PI3K–AKT signaling pathway
Paper: Impact of Interferon-α Receptor-1 Promoter Polymorphisms on the Transcriptome of the Hepatitis B Virus-Associated Hepatocellular Carcinoma. Timokratis Karamitros, et al. Front Immunol. 2018;9:777. PMC5911724, F5
Candidate Homo sapiens genes, from OCR of the figure and alias matching: GRB2, MAPK1, MAP2K1, BRCA1, GYS1, PCK1, TLR2, IRS1, PPP2R3B, RAC1, MYC, THEM4, SYK, IGH, PDPK1, PIK3AP1, CD19, CCND1, CDKN1B, CSF3, CSF3R, AKT3, FOXO3, RBL2, HSP90AA1, CDC37, FASLG, FN1, PTEN, BCL2L1, CRTC2, BAD, BCL2, PHLPP2, CASP9, MTCP1, CREB3, MCL1, LPAR6, GNB5, RXRA, NR4A1, CHUK, NFKB1, MYB, TP53, MDM2, RAF1, YWHAQ

Caption: The PI3K–AKT signaling pathway is significantly enriched with differentially expressed genes (magenta). Insulin, ErbB, mTOR, and VEGF signaling sub-pathways triggered by PDK1 have been removed for simplicity.
